The Heteropolymeric Transmembrane K+ Channel (HTKC) Family (TC 1.D.314)
============================================================

Transporter Classification Database family. Class 1: Channels/Pores; subclass 1.D: Non-Ribosomally Synthesized Channels.

The Heteropolymeric Transmembrane K+ Channel (HTKC) Family A series of single-chain random heteropolymer (RHP)-derived artificial ion channels with both high K+ selectivity and controllable pH-gated behaviors were fabricated by a facile "one-pot" polymerization method (Yan et al. 2022). The benzo-18-crown-6 moieties appended on lateral chains of RHPs can form ion-permeable nanopores and transport K+ over Na+ through the lipid bilayers. The ion permeation selectivity was significantly enhanced by incorporating a cholesterol group to serve as a membrane anchor. Similar to natural gated protein channels, on-off switchable characteristics were also realized by integrating an additional acid-sensitive alkylamine group into the RHP-derived channel. The unique design strategies have endowed the RHP-derived ion channels with facile synthetic procedures, desirable membrane compatibility, high K+ selectivity, and tunable pH-gated properties (Yan et al. 2022).